Automatic matches of the figure's words to Homo sapiens gene names (unchecked): C3, CD55, CR1, CD46, C5, C2, C7, C6, CD59, C9, MASP1

Caption: Classical pathway of complement activation initiates with antibody binding and recognition by the C1q/r/s complex to cleave C2 and C4 to form a C3 convertase (C2aC4b; blue box). Lectin pathway of complement activation initiates with Mannose Binding Lectin (MBL) recognition of lectins on the cell surface and subsequent activation of MASP-1 and MASP-2. The MBL/MASP-1/-2 complex also activates C2 and C4 forming the same C3 convertase as the classical pathway. The alternative pathway is initiated by multiple substances including negatively charged surfaces, pattern recognition molecules such as lipopolysaccharide (LPS) and a spontaneous hydrolysis of C3 to form C3(H2O). The alternative pathway C3 convertase forms when Factor D cleaves Factor B bound C3b to form C3bBb. Both C3 convertases cleave C3 to form C3b and release anaphylatoxin C3a. C3b may also initiate the alternative pathway leading to amplification of the complement response (dashed line). C3b is added to each convertase forming the C5 convertase. C5 convertases cleave C5 to C5b to initiate the common terminal pathway resulting in C5b-9 assembling as the membrane attack complex pore in the cell surface and resultant cell lysis. The intracellular pathway includes Cathepsin cleavage of C3 or C5 allowing C3a or C5a, respectively to bind appropriate receptors either on intracellular or extracellular membranes. Regulators indicated in red include classical initiation inhibitors, C1INH which inhibits the formation of both C1q/r/s and MBL/MASP-1/-2 and the C4b Binding Protein (C4BP) which inhibits C4 cleavage. The classical C3 convertase is inhibited by multiple proteins including CD55 (Decay accelerating factor, DAF), CD46 (Membrane Cofactor of Proteolysis, MCP), CR1 (Complement receptor 1), Crry (Complement receptor 1 related protein Y, rodents only). The alternative C3 convertase inhibitors include Factor H, CD55, CR1 and Crry. CD46, Factor H, CR1 and CRRY induce Factor I activity to degrade C3b and C4b. CD59 (Protectin) inhibits C5b-9 formation. Therapeutic compounds used in either animal or human studies are indicated in Red boxes. These agents inhibit C3 convertase activity (sCR1, Crry), bind C5 (Eculizumab or anti-C5) or antagonize the C3aR or C5aR1 (C3aRa or C5aRa)
Paper: The Complement System and Preeclampsia. Jean F Regal, et al. Curr Hypertens Rep. ;19(11):87-87. PMC5849056, F1
Pathway figure: Complement System and Preeclampsia
